MNXR158764: Acyl Coenzyme A:Cholesterol O-Acyltransferase

Reaction: (11Z,14Z)-eicosadienoyl-CoA (MNXM1371294) + cholesterol (MNXM726122) = Cholest-5-en-3beta-yl (11Z,14Z-eicosadienoate) (MNXM35512) + CoA (MNXM727276)
Mass and charge balanced.
Compounds:
- (11Z,14Z)-eicosadienoyl-CoA (MNXM1371294; chebi:76410), C41H66N7O17P3S, charge -4, SMILES CCCCC/C=C\C/C=C\CCCCCCCCCC(=O)SCCNC(=O)CCNC(=O)[C@H](O)C(C)(C)COP(=O)([O-])OP(=O)([O-])OC[C@H]1O[C@@H](N2C=NC3=C2N=CN=C3N)[C@H](O)[C@@H]1OP(=O)([O-])[O-]
- cholesterol (MNXM726122; chebi:16113), C27H46O, charge 0, SMILES CC(C)CCC[C@@H](C)[C@H]1CC[C@H]2[C@@H]3CC=C4C[C@@H](O)CC[C@]4(C)[C@H]3CC[C@]12C
- Cholest-5-en-3beta-yl (11Z,14Z-eicosadienoate) (MNXM35512; chebi:176725), C47H80O2, charge 0, SMILES CCCCC/C=C\C/C=C\CCCCCCCCCC(=O)O[C@H]1CC[C@@]2(C)C(=CC[C@H]3[C@@H]4CC[C@H]([C@H](C)CCCC(C)C)[C@@]4(C)CC[C@@H]32)C1
- CoA (MNXM727276; chebi:57287), C21H32N7O16P3S, charge -4, SMILES CC(C)(COP(=O)([O-])OP(=O)([O-])OC[C@H]1O[C@@H](N2C=NC3=C2N=CN=C3N)[C@H](O)[C@@H]1OP(=O)([O-])[O-])[C@@H](O)C(=O)NCCC(=O)NCCS

The same reaction in each source database:
- BiGG HMR_3681 (Acyl Coenzyme A:Cholesterol O-Acyltransferase): Coenzyme A + Cholest-5-En-3Beta-Yl (11Z,14Z-Eicosadienoate) = Chsterol c + Cis,cis-11,14-eicosadienoyl-CoA
- VMH HMR_3681: cholesterol + cis,cis-11,14-eicosadienoyl-CoA => Coenzyme A + Cholest-5-En-3Beta-Yl (11Z,14Z-Eicosadienoate)
